Organism: Mus musculus
Source: PhosphoSitePlus disease-associated sites

Proteins with increased modification (1):
- Ptpn6 (protein tyrosine phosphatase, non-receptor type 6): S591-p increased (biomarker of lupus nephritis activity); PMID 28811476

Disease: SLE
